# Myositis
Organism: Homo sapiens
Source: DisGeNet, disease

Members (5):
1. IGHG1, IGHG2, IGKC, IL1RN, TARS1